IRAK4: pathway-derived functional interactions
Reactome functional interaction network. Organism: Homo sapiens.

IRAK4 acts on [activation, same complex, shared input] IRAK1, TRAF6.
IRAK4 acts on [activation] AREG, BDNF, BTC, CD19, CD28, CD80, CD86, CHUK, EGF, EGFR, EPGN, ERBB2, ERBB3, ERBB4, EREG, ESR1, FGF1, FGF10, FGF16, FGF17, FGF18, FGF19, FGF2, FGF20, FGF22, FGF23, FGF3, FGF4, FGF5, FGF6, FGF7, FGF8, FGF9, FGFR1, FGFR2, FGFR3, FGFR4, FLT3, FLT3LG, FRS2, FYN, GAB1, GAB2, GRB2, HBEGF, HGF, ICOS, IKBKB, IKBKG, IRS1, IRS2, KIT, KITLG, KL, KLB, LCK, MET, NRG1, NRG2, NRG4, NTF3, NTF4, NTRK2, NTRK3, PDGFA, PDGFB, PDGFRA, PDGFRB, PIK3AP1, PIK3CA, PIK3CB, PIK3CD, PIK3CG, PIK3R1, PIK3R2, PIK3R5, PIK3R6, PTPN11, RAC1, RAC2, RHOG, SRC, STRN, TGFA, TRAT1, VAV1.
IRAK4 acts on [catalysis, same complex, shared input] UBE2N, UBE2V1.
IRAK4 is functionally linked, without direction, to [same complex, shared input] BTK, CD14, CD36, FGA, FGB, FGG, HMGB1, IL1A, IRAK2, IRF7, LY96, MYD88, PELI1, PELI2, PELI3, S100A1, S100A8, S100A9, TIRAP, TLR1, TLR10, TLR2, TLR4, TLR5, TLR6, TLR7, TLR9, TOLLIP.
IRAK4 is functionally linked, without direction, to [same complex] IL1RL1, IL33, TICAM2.
IRAK4 is inhibited by (-) [inhibition, same complex, shared input] IL1B, IL1R1, IL1RAP.
IRAK4 is inhibited by (-) [inhibition] IRAK3.